6 reactions in ModelSEED biochemistry, ordered through shared intermediates.

1. rxn01280 | (R)-Glycerate:NAD+ oxidoreductase | NAD + Glycerate <=> NADH + H+ + Tartronate semialdehyde | EC 1.1.1.60; dG'0 7.2 +/- 1.2 kcal/mol (openTECR)
2. rxn01281 | (R)-Glycerate:NADP+ oxidoreductase | NADP + Glycerate <=> NADPH + H+ + Tartronate semialdehyde | EC 1.1.1.60; dG'0 6.4 +/- 1.5 kcal/mol (dGPredictor)
3. rxn01990 | 5-Dehydro-4-deoxy-D-glucarate tartronate-semialdehyde-lyase | 5-Dehydro-4-deoxy-D-glucarate <=> Pyruvate + Tartronate semialdehyde | EC 4.1.2.20; dG'0 5.7 +/- 0.6 kcal/mol (eQuilibrator)
4. rxn03887 | galactarate hydro-lyase (5-dehydro-4-deoxy-D-glucarate-forming) | D-Mucic acid => H2O + 5-Dehydro-4-deoxy-D-glucarate | EC 4.2.1.42; dG'0 -8.6 +/- 0.3 kcal/mol (eQuilibrator)
5. rxn08647 | ATP:(R)-glycerate 2-phosphotransferase | ATP + Glycerate <=> ADP + H+ + 2-Phospho-D-glycerate | EC 2.7.1.-, 2.7.1.165, 2.7.1.31; dG'0 -1.6 +/- 0.2 kcal/mol (eQuilibrator)
6. rxn27397 | tartronate semialdehyde reductase | Glycerate + NAD-P-OR-NOP <=> H+ + Tartronate semialdehyde + NADH-P-OR-NOP | EC 1.1.1.60

Name of this MetaCyc pathway: D-galactarate degradation I
Classes: D-Galactarate Degradation; Sugar Acid Degradation; Sugar Derivative Degradation; Carboxylate Degradation; Secondary Metabolite Degradation; Degradation/Utilization/Assimilation
Contained in: superpathway of D-glucarate and D-galactarate degradation; superpathway of microbial D-galacturonate and D-glucuronate degradation